RHEA:20673: 4alpha-carboxy-4beta-methyl-5alpha-cholest-7-ene-3beta-ol + NADP(+) = 4alpha-methyl-5alpha-cholest-7-en-3-one + CO2 + NADPH

Left side:
- 4alpha-carboxy-4beta-methyl-5alpha-cholest-7-ene-3beta-ol [3β-hydroxy-4β-methyl-5α-cholest-7-ene-4α-carboxylate]: CHEBI:58387; formula C29H47O3, charge -1; SMILES CC(C)CCC[C@@H](C)[C@H]1CC[C@H]2C3=CC[C@@H]4[C@](C)(CC[C@H](O)[C@@]4(C)C(=O)[O-])[C@H]3CC[C@]12C
- NADP(+) [NADP(3−)]: CHEBI:58349; formula C21H25N7O17P3, charge -3; SMILES NC(=O)c1ccc[n+]([C@@H]2O[C@H](COP(=O)([O-])OP(=O)([O-])OC[C@H]3O[C@@H](n4cnc5c(N)ncnc54)[C@H](OP(=O)([O-])[O-])[C@@H]3O)[C@@H](O)[C@H]2O)c1
Right side:
- 4alpha-methyl-5alpha-cholest-7-en-3-one [4α-methyllathosterone]: CHEBI:16495; formula C28H46O, charge 0; SMILES CC(C)CCC[C@@H](C)[C@H]1CC[C@H]2C3=CC[C@H]4[C@H](C)C(=O)CC[C@]4(C)[C@H]3CC[C@]12C
- CO2 [carbon dioxide]: CHEBI:16526; formula CO2, charge 0; SMILES O=C=O
- NADPH [NADPH(4−)]: CHEBI:57783; formula C21H26N7O17P3, charge -4; SMILES NC(=O)C1=CN([C@@H]2O[C@H](COP(=O)([O-])OP(=O)([O-])OC[C@H]3O[C@@H](n4cnc5c(N)ncnc54)[C@H](OP(=O)([O-])[O-])[C@@H]3O)[C@@H](O)[C@H]2O)C=CC1
Reaction SMILES (left to right): [H][C@@]12CC=C3[C@]([H])(CC[C@@]4(C)[C@@]3([H])CC[C@]4([H])[C@H](C)CCCC(C)C)[C@@]1(C)CC[C@H](O)[C@@]2(C)C(=O)[O-].NC(=O)C1=CC=C[N+]([C@@H]2O[C@H](COP(=O)([O-])OP(=O)([O-])OC[C@H]3O[C@@H](N4C=NC5=C4N=CN=C5N)[C@H](OP(=O)([O-])[O-])[C@@H]3O)[C@@H](O)[C@H]2O)=C1>>[H][C@@]12CC[C@]([H])([C@H](C)CCCC(C)C)[C@@]1(C)CC[C@@]1([H])/C2=C\C[C@@]2([H])[C@H](C)C(=O)CC[C@]12C.O=C=O.NC(=O)C1=CN([C@@H]2O[C@H](COP(=O)([O-])OP(=O)([O-])OC[C@H]3O[C@@H](N4C=NC5=C4N=CN=C5N)[C@H](OP(=O)([O-])[O-])[C@@H]3O)[C@@H](O)[C@H]2O)C=CC1
Status: approved, chemically balanced.
Gene Ontology function: GO:0000252 3-beta-hydroxysteroid dehydrogenase [NAD(P)+]/C4-decarboxylase activity
Cross-references: MetaCyc 1.1.1.170-RXN; KEGG R07149
Specific form of: a 3beta-hydroxysteroid-4alpha-carboxylate + NADP(+) = a 3-oxosteroid + CO2 + NADPH (RHEA:34771)
